Equation: octadecanoyl-CoA + 2 Fe(II)-[cytochrome b5] + O2 + 2 H(+) = (9Z)-octadecenoyl-CoA + 2 Fe(III)-[cytochrome b5] + 2 H2O
Left side:
- octadecanoyl-CoA [stearoyl-CoA(4−)]: CHEBI:57394; formula C39H66N7O17P3S, charge -4; SMILES CCCCCCCCCCCCCCCCCC(=O)SCCNC(=O)CCNC(=O)[C@H](O)C(C)(C)COP(=O)([O-])OP(=O)([O-])OC[C@H]1O[C@@H](n2cnc3c(N)ncnc32)[C@H](O)[C@@H]1OP(=O)([O-])[O-]
- O2 [dioxygen]: CHEBI:15379; formula O2, charge 0; SMILES O=O
- 2 x Fe(II)-[cytochrome b5]: GENERIC:10438; reactive part Fe(2+) (CHEBI:29033)
- 2 x H(+) [hydron]: CHEBI:15378; formula H, charge 1; SMILES [H+]
Right side:
- (9Z)-octadecenoyl-CoA [oleoyl-CoA(4−)]: CHEBI:57387; formula C39H64N7O17P3S, charge -4; SMILES CCCCCCCC/C=C\CCCCCCCC(=O)SCCNC(=O)CCNC(=O)[C@H](O)C(C)(C)COP(=O)([O-])OP(=O)([O-])OC[C@H]1O[C@@H](n2cnc3c(N)ncnc32)[C@H](O)[C@@H]1OP(=O)([O-])[O-]
- 2 x Fe(III)-[cytochrome b5]: GENERIC:10439; reactive part Fe(3+) (CHEBI:29034)
- 2 x H2O [water]: CHEBI:15377; formula H2O, charge 0; SMILES O
Reaction SMILES (left to right): CCCCCCCCCCCCCCCCCC(=O)SCCNC(=O)CCNC(=O)[C@H](O)C(C)(C)COP(=O)([O-])OP(=O)([O-])OC[C@H]1O[C@@H](N2C=NC3=C2N=CN=C3N)[C@H](O)[C@@H]1OP(=O)([O-])[O-].[Fe+2].[Fe+2].O=O.[H+].[H+]>>CCCCCCCC/C=C\CCCCCCCC(=O)SCCNC(=O)CCNC(=O)[C@H](O)C(C)(C)COP(=O)([O-])OP(=O)([O-])OC[C@H]1O[C@@H](N2C=NC3=C2N=CN=C3N)[C@H](O)[C@@H]1OP(=O)([O-])[O-].[Fe+3].[Fe+3].[H]O[H].[H]O[H]
Status: approved, chemically balanced.
Specific form of: octadecanoyl-CoA + AH2 + O2 = (9Z)-octadecenoyl-CoA + A + 2 H2O (RHEA:25416)

Enzymes curated in Swiss-Prot (21 proteins, 15 organisms):
- Acheta domesticus (House cricket): (Q9BH41; physiological direction left-to-right; experimental; PMID:12429125, PMID:19133076, PMID:21300802)
- Caenorhabditis elegans: fat-7 (G5EGH6; physiological direction left-to-right; experimental; PMID:10872837, PMID:16839188, PMID:29237573); fat-6 (G5EGN2; physiological direction left-to-right; experimental; PMID:10872837, PMID:16839188, PMID:29237573)
- Homo sapiens (Human): SCD (O00767; experimental; PMID:15610069, PMID:15907797, PMID:18765284); SCD5 (Q86SK9; experimental; PMID:15610069, PMID:15907797)
- Mus musculus (Mouse): Scd2 (P13011; physiological direction left-to-right; experimental; PMID:16443825, PMID:16118274); Scd1 (P13516; experimental; PMID:10899171, PMID:11500518, PMID:11533264, PMID:16275639, PMID:16443825, PMID:26098370); Scd4 (Q6T707; experimental; PMID:12815040, PMID:16443825)
- Rattus norvegicus (Rat): Scd1 (P07308; experimental; PMID:2892838, PMID:7947684); Scd2 (Q6P7B9; physiological direction left-to-right; experimental; PMID:20228221)
- Saccharomyces cerevisiae (strain ATCC 204508 / S288c) (Baker's yeast): OLE1 (P21147; physiological direction left-to-right; experimental; PMID:16443825, PMID:1978720, PMID:2674136, PMID:7947684)
- Ajellomyces capsulatus (Darling's disease fungus) (Histoplasma capsulatum): OLE1 (Q12618; curator inference; PMID:8538376)
- Bos taurus (Bovine): SCD5 (Q2KIA4; by similarity); SCD (Q9TT94; by similarity)
- Capra hircus (Goat): SCD (Q95MI7; by similarity)
- Cyprinus carpio (Common carp): (Q92038; by similarity)
- Mesocricetus auratus (Golden hamster): SCD (Q64420; by similarity)
- Ovis aries (Sheep): SCD (O62849; by similarity)
- Schizosaccharomyces pombe (strain 972 / ATCC 24843) (Fission yeast): SPCC1281.06c (O94523; by similarity)
- Sus scrofa (Pig): SCD (O02858; by similarity)
- Tachysurus fulvidraco (Yellow catfish) (Pimelodus fulvidraco): SCD1 (A0A0C5Q309; by similarity)

Literature: PMID:15610069, PMID:4382040, PMID:20228221, PMID:19133076, PMID:5543646, PMID:20032470, PMID:21300802, PMID:12815040, PMID:4373719, PMID:15907797

Enzyme classification: EC 1.14.19.1, stearoyl-CoA 9-desaturase
Gene Ontology function: GO:0004768 stearoyl-CoA 9-desaturase activity
Cross-references: MetaCyc 1.14.19.1-RXN; KEGG R02222
Rhea entry RHEA:19721.
